EC 3.4.24.B36: Vipera ammodytes ammodytes metalloproteinase VaH1 (BRENDA)
Reaction: Hydrolyzes the alpha-chain of human fibrinogen. The enzyme hydrolyzes most rapidly the peptide bond between Ala14 and Lys156 followed by Tyr16-/-Leu17 and His10-/-Leu11 at much slower rates. Strong hemorrhagic activity
Class: Hydrolases > Acting on peptide bonds (peptidases) > Metalloendopeptidases
Synonyms: VaH1

Leonardi, A.; Gubensek, F.; Krizaj, I. Purification and characterisation of two hemorrhagic metalloproteinases from the venom of the long-nosed viper, Vipera ammodytes ammodytes (2002), Toxicon, 40, 55-62.
Organisms: Vipera ammodytes ammodytes
Protein: P0DJ44
Reaction and mechanism: Hydrolyzes the alpha-chain of human fibrinogen. The enzyme hydrolyzes most rapidly the peptide bond between Ala14 and Lys156 followed by Tyr16-/-Leu17 and His10-/-Leu11 at much slower rates. Strong hemorrhagic activity (no activity with beta-chain or gamma-chain of human fibrinogen)
Substrates and products: azocasein + H2O -> ?; human fibrinogen alpha-chain + H2O -> ? (exclusively hydrolyzes the alpha-chain of fibrinogen); insulin B chain + H2O -> ? (the enzyme hydrolyzes most rapidly the peptide bond between Ala14 and Lys156 followed by Tyr16-Leu17 and His10-Leu11 at much slower rates); VaH1 is a metalloproteinase whose strong hemorrhagic activity is very likely the result of its proteolytic activity
Inhibitors (-): EDTA (eliminates the proteolytic as well as the hemorrhagic activity); iodoacetamide, phenylmethylsulfonyl fluoride and pepstatin A, inhibitors of cysteine, serine and aspartic proteinases respectively, have no effect
Source tissue: venom
Post-translational modification: glycoprotein
Subunits: monomer (1 * 70000, SDS-PAGE)
Molecular weight: 70000 Da (1 * 70000, SDS-PAGE)
pH optimum: 7.5
pI: 5.5 (isoelectric focusing)
Names used: VaH1